A KEGG ortholog group

Reactions catalysed
- S-Adenosyl-L-methionine + Pretetramid <=> S-Adenosyl-L-homocysteine + 6-Methylpretetramide (R09189)

Pathways
- Tetracycline biosynthesis (map00253)
- Biosynthesis of type II polyketide products (map01057)
- Metabolic pathways (map01100)
- Biosynthesis of secondary metabolites (map01110)

Modules
- Tetracycline/oxytetracycline biosynthesis, pretetramide => tetracycline/oxytetracycline (M00780)
- Chlortetracycline biosynthesis, pretetramide => chlortetracycline (M00823)

Functional classification
- KEGG Orthology (KO) > Brite Hierarchies > Protein families: metabolism > Polyketide biosynthesis proteins
- Polyketide biosynthesis proteins > Polyketide tailoring proteins > Methylase

Name of this ortholog: C-methyltransferase
KEGG ortholog K14251
Symbol: oxyF
EC: 2.1.1.-

References
- Zhang W et al. Engineered biosynthesis of a novel amidated polyketide, using the malonamyl-specific initiation module from the oxytetracycline polyketide synthase. Appl Environ Microbiol 72:2573-80 (2006) doi:10.1128/AEM.72.4.2573-2580.2006
- Pickens LB and Tang Y. Oxytetracycline biosynthesis. J Biol Chem 285:27509-15 (2010) doi:10.1074/jbc.R110.130419
- Zhang W et al. Investigation of early tailoring reactions in the oxytetracycline biosynthetic pathway. J Biol Chem 282:25717-25 (2007) doi:10.1074/jbc.M703437200
